MNXR202025: reaction in the MetaNetX namespace

Reaction: L-alanine (MNXM1105732) [side 1] + D-threonine (MNXM2514) [side 2] = L-alanine (MNXM1105732) [side 2] + D-threonine (MNXM2514) [side 1]
Mass and charge balanced. Transport between compartments.

The same reaction in each source database:
- Rhea 74051: D-threonine(out) + L-alanine(in) = D-threonine(in) + L-alanine(out)
